Curated chemical-gene interactions, Comparative Toxicogenomics Database
Organism: Rattus norvegicus

Effects on cell and tissue processes:
- the compound inhibits the reaction [[lead acetate results in increased abundance of Lead] which results in increased positive regulation of neuron death], in Hippocampus, Neurons, Cells, Cultured (PMID 18353414)

Compound: 2-bromo-12,13-dihydro-5-indolo(2,3-a)pyrrolo(3,4-c)carbazole-5,7(6H)-dione (MeSH C521501)
